Reaction: H2O + Azocasein <-> Unknown (SABIO-RK)

Entamoeba histolytica: Cysteine endopeptidases (EC 3.4.22).
  H2O + Azocasein => Unknown; rate law Michaelis-Menten; recombinant; pH 7, 37 °C; concentration(Azocasein) 1.6 to 8 mg/ml, kcat/Km(Azocasein) 32 l g^-1 s^-1, concentration(unknown compound) 0.002 mg/ml, Km(Azocasein) 1.5 mg/ml, Vmax 0.02417 katal g^-1, kcat 48 s^-1
Thevetia peruviana: Cysteine endopeptidases (EC 3.4.22), C0HJY2. Source: Proteomic analysis and purification of an unusual germin-like protein with proteolytic activity in the latex of Thevetia peruviana (PMID 26794967).
  Azocasein + H2O => Unknown; tissue latex; rate law Michaelis-Menten; pH 6, 37 °C; Vmax 4.6e-09 M s^-1, kcat 0.23 s^-1, concentration(Azocasein) 1e-06 to 0.0002 M, Km(Azocasein) 1.76e-05 M, concentration(unknown compound) 0.1 mg/ml